Benign Rolandic Epilepsy
Organism: Homo sapiens
Source: DisGeNet, disease

Members (3):
1. GABRG2, GRIN2A, SRPX2